Androgen receptor pathway
A stochastic model for identifying differential gene pair co-expression patterns in prostate cancer progression. Wen Juan Mo, et al. BMC Genomics. 2009;10:340-340. PMC2737000, F6

Androgen receptor pathway. The annotations of symbols and lines are the same as Figure 4. This figure suggests at HR stage, the aberrances in AR signalling can be manifested in two steps. The first step is the activation of AR including its transport into nucleus without androgen induction, and the second step is the regulation of nuclear coactivators and repressors for AR's transactivation.

Possible Homo sapiens genes, matched automatically to the figure's text: SVIL, BAG1, AR, HSD11B1, PLAGL1, PTGS1
